MNXR134880: 3-methylbutanoyl-CoA:[acyl-carrier-protein] transferase

Reaction: isovaleryl-ACP + CoA = 3-methylbutanoyl-CoA + ACP
Not balanced or not checked.
Compounds:
- isovaleryl-ACP (MNXM11926; seedM:cpd11520)
- CoA (MNXM727276; chebi:57287), C21H32N7O16P3S, charge -4, SMILES CC(C)(COP(=O)([O-])OP(=O)([O-])OC[C@H]1O[C@@H](N2C=NC3=C2N=CN=C3N)[C@H](O)[C@@H]1OP(=O)([O-])[O-])[C@@H](O)C(=O)NCCC(=O)NCCS
- 3-methylbutanoyl-CoA (MNXM1363975; chebi:57345), C26H40N7O17P3S, charge -4, SMILES CC(C)CC(=O)SCCNC(=O)CCNC(=O)[C@H](O)C(C)(C)COP(=O)([O-])OP(=O)([O-])OC[C@H]1O[C@@H](N2C=NC3=C2N=CN=C3N)[C@H](O)[C@@H]1OP(=O)([O-])[O-]
- ACP (MNXM740696; seedM:cpd11493)
EC numbers: 2.3.1.0

The same reaction in each source database:
- ModelSEED rxn05383 (3-methylbutanoyl-CoA:[acyl-carrier-protein] transferase; rbs_360): Isovaleryl-CoA + ACP = CoA + H+ + isovaleryl-ACP
